ModelSEED model template for human. Each reaction is followed by the functional roles that bring it into a model.

Nonaketamide tricyclic intermediate => Nonaketamide monocyclic intermediate (rxn16050; gapfilling)
Nonaketamide tricyclic intermediate <=> Pretetramid (rxn16058; gapfilling)
S-Adenosyl-L-methionine + Pretetramid => S-Adenosyl-homocysteine + H+ + 6-Methylpretetramide (rxn16051; gapfilling)
NADPH + O2 + H+ + 6-Methylpretetramide <=> H2O + NADP + 4-Hydroxy-6-methylpretetramide (rxn14053; gapfilling)
2 S-Adenosyl-L-methionine + 4-Dedimethyl-6-dehydro-anhydrotetracycline => 2 S-Adenosyl-homocysteine + 2 H+ + Anhydrotetracycline (rxn16053; gapfilling)
NADPH + O2 + H+ + Anhydrotetracycline <=> H2O + NADP + 12-Dehydrotetracycline (rxn02851; conditional)
NADPH + H+ + 12-Dehydrotetracycline <=> NADP + Tetracycline (rxn03758; gapfilling)
H2O + ATP + L-Glutamine + Malonyl-CoA => PPi + AMP + L-Glutamate + H+ + Malonamoyl-CoA (rxn16057; gapfilling)
4-Dedimethyl-6-dehydro-anhydrotetracycline => 4-Dedimethylamino-4-oxo-anhydrotetracycline (rxn16059; gapfilling)
4-Aminoanhydrochlortetracycline => 4-Dedimethylamine-4-oxo-anhydro-7-Cl-tetracycline (rxn16061; gapfilling)
2 S-Adenosyl-L-methionine + 4-Aminoanhydrochlortetracycline => 2 S-Adenosyl-homocysteine + 2 H+ + Anhydrochlortetracycline (rxn16062; gapfilling)
NADPH + O2 + H+ + Anhydrochlortetracycline => H2O + NADP + 5a,11a-Dehydrochlortetracycline (rxn16055; gapfilling)
NADPH + 5a,11a-Dehydrochlortetracycline <=> NADP + Chlortetracycline (rxn16056; gapfilling)
2 NADPH + 2 O2 + 2 H+ + 6-Methylpretetramide => 2 H2O + 2 NADP + 4-Dedimethylamino-4-oxo-anhydrotetracycline (rxn16052; gapfilling)
NADPH + H+ + 5a,11a-Dehydrooxytetracycline <=> NADP + Oxytetracycline (rxn16054; gapfilling)
12-Dehydrotetracycline => 5a,11a-Dehydrooxytetracycline (rxn16060; gapfilling)

The pathway above is Tetracycline biosynthesis.